Mn1 (MGI:MGI:1261813)
GO-CAM causal activity model. Organism: Mus musculus.

Annotated activities:
- Mn1 acts causally upstream of or within intramembranous ossification [mutant phenotype: PMID 15870292]